(10S)-Juvenile hormone III acid diol (cpd16294) in ModelSEED biochemistry

formula C15H25O4, charge -1, mass 269.0; SMILES C/C(=C\C(=O)[O-])CC/C=C(\C)CC[C@H](O)C(C)(C)O; InChIKey UULZSWLWBGEDTD-WGRJTNITSA-M

KEGG C16506

Formed in:
- H2O + (10S)-Juvenile hormone III diol <=> H+ + Methanol + (10S)-Juvenile hormone III acid diol (rxn11536, EC 3.1.1.59)
- H2O + Juvenile hormone III acid <=> (10S)-Juvenile hormone III acid diol (rxn11538)